Candidate Homo sapiens genes, from OCR of the figure and alias matching: APP, SMS, AIR

Caption: Architecture of medical cold chain and environmental monitoring management platform.
Paper: Comprehensive Diagnostic Medical System Based on Notch1 Signaling Pathway to Inhibit the Growth of Small-Cell Lung Carcinoma. Xiaoli Zhang, et al. J Healthc Eng. 2022;2022:2311471. PMC9135563, F5
Pathway figure: Comprehensive Diagnostic Medical System Based on Notch1 Signaling Pathway to Inhibit the Growth of Small-Cell Lung Carcinoma
